MNXR156649: R 3 hydroxynonanoic acid exchange

Reaction: 3 hydroxynonanoic acid (MNXM1092448) [side 1] = 3 hydroxynonanoic acid (MNXM1092448) [side 2]
Mass and charge balanced. Transport between compartments.
Compounds:
- 3 hydroxynonanoic acid (MNXM1092448; biggM:R_3hnonaa)

The same reaction in each source database:
- BiGG EX_R_3hnonaa_e (R 3 hydroxynonanoic acid exchange): 3 hydroxynonanoic acid [model boundary] = 3 hydroxynonanoic acid [extracellular]
- BiGG RHA90tex (R 3 Hydroxy acid transport diffusion C90 extracellular to periplasm): 3 hydroxynonanoic acid [extracellular] = 3 hydroxynonanoic acid [periplasm]
- BiGG RHA90tpp (R 3 Hydroxy acid transport diffusion C90 periplasm): 3 hydroxynonanoic acid [cytosol] = 3 hydroxynonanoic acid [periplasm]
